BioModels BIOMD0000000566: Morris2008 - Fitting protein aggregation data via F-W 2-step mechanism

Organism: Homo sapiens
Publication: PMID 19101068, doi:10.1021/ja9705102
Annotated as: GO:1990000

Morris2009 - α-Synuclein aggregation variable temperature and pH
This model is described in the article:
Alpha-synuclein aggregation variable temperature and variable pH kinetic data: a re-analysis using the Finke-Watzky 2-step model of nucleation and autocatalytic growth.
Morris AM, Finke RG.
Biophys. Chem. 2009 Mar; 140(1-3): 9-15
Abstract:
The aggregation of proteins is believed to be intimately connected to many neurodegenerative disorders. We recently reported an "Ockham's razor"/minimalistic approach to analyze the kinetic data of protein aggregation using the Finke-Watzky (F-W) 2-step model of nucleation (A-->B, rate constant k(1)) and autocatalytic growth (A+B-->2B, rate constant k(2)). With that kinetic model we have analyzed 41 representative protein aggregation data sets in two recent publications, including amyloid beta, alpha-synuclein, polyglutamine, and prion proteins (Morris, A. M., et al. (2008) Biochemistry 47, 2413-2427; Watzky, M. A., et al. (2008) Biochemistry 47, 10790-10800). Herein we use the F-W model to reanalyze protein aggregation kinetic data obtained under the experimental conditions of variable temperature or pH 2.0 to 8.5. We provide the average nucleation (k(1)) and growth (k(2)) rate constants and correlations with variable temperature or varying pH for the protein alpha-synuclein. From the variable temperature data, activation parameters DeltaG(double dagger), DeltaH(double dagger), and DeltaS(double dagger) are provided for nucleation and growth, and those values are compared to the available parameters reported in the previous literature determined using an empirical method. Our activation parameters suggest that nucleation and growth are energetically similar for alpha-synuclein aggregation (DeltaG(double dagger)(nucleation)=23(3) kcal/mol; DeltaG(double dagger)(growth)=22(1) kcal/mol at 37 degrees C). From the variable pH data, the F-W analyses show a maximal k(1) value at pH approximately 3, as well as minimal k(1) near the isoelectric point (pI) of alpha-synuclein. Since solubility and net charge are minimized at the pI, either or both of these factors may be important in determining the kinetics of the nucleation step. On the other hand, the k(2) values increase with decreasing pH (i.e., do not appear to have a minimum or maximum near the pI) which, when combined with the k(1) vs. pH (and pI) data, suggest that solubility and charge are less important factors for growth, and that charge is important in the k(1), nucleation step of alpha-synuclein. The chemically well-defined nucleation (k(1)) rate constants obtained from the F-W analysis are, as expected, different than the 1/lag-time empirical constants previously obtained. However, k(2)x[A](0) (where k(2) is the rate constant for autocatalytic growth and [A](0) is the initial protein concentration) is related to the empirical constant, k(app) obtained previously. Overall, the average nucleation and average growth rate constants for alpha-synuclein aggregation as a function of pH and variable temperature have been quantitated. Those values support the previously suggested formation of a partially folded intermediate that promotes aggregation under high temperature or acidic conditions.

Compartments: Brain (size 1) BTO:0000142

Species
- B: initial -4.44089e-16; fixed; UniProt P37840 SNCA. Polymeric form of the protein
- A: initial 1; fixed; UniProt P37840 SNCA. Monomeric form of the protein

Reactions
1. Nucleation: A => B
   modifier: A
   rate = Brain * k1 * A
2. Growth: A + B => 2 B
   modifiers: A, B
   rate = Brain * k2 * A * B

Rules and equations
- B = A0 - (k1 / k2 + A0) / (1 + k1 / (k2 * A0) * exp((k1 + k2 * A0) * time))

Parameters
k1 = 8e-06; k2 = 0.034; A0 = 3.55